EC 2.4.1.173: sterol 3beta-glucosyltransferase (BRENDA) (part 3 of 4)
Reaction: UDP-glucose + a sterol = UDP + a sterol 3-beta-D-glucoside

Function (continued):
- metabolism (crosstalk between hormone signaling pathways, particularly those mediated by salicylate and jasmonate, has been found to contribute to plant resistance to different types of pathogens. The results suggest that the salicylate-mediated defense pathway is not involved in the response of the ugt80A2;B1 mutant to Bortrytis cinerea infection. But camalexin and, probably, also indole glucosinolates are actively involved in the enhanced resistance of the ugt80A2;B1 mutant to Bortrytis cinerea infection. The synthesis of alkylglucosinolates in the ugt80A2;B1 mutant is not affected by Bortrytis cinerea infection); Arabidopsis thaliana [Castillo 2019]
- physiological function (UGT80A2 accounts for most of the sitosteryl and stigmasteryl glucoside production in seeds); Arabidopsis thaliana [Stucky 2015]
- physiological function (UGT80B1 plays a specialized role in steryl glucoside synthesis); Arabidopsis thaliana [Stucky 2015]
- physiological function (ectopic enzyme overexpression in Withania somnifera promotes growth, enhances glycowithanolide and provides tolerance to abiotic and biotic stresses. Glycosylation not only stabilizes the products but also alters their physiological activities and governs intracellular distribution); Withania somnifera [Saema 2016]
- physiological function (no role in steryl glucoside synthesis for UGT713B1/At5g24750); Arabidopsis thaliana [Stucky 2015]
- physiological function (required for full virulence of Colletotrichum orbiculare); Colletotrichum orbiculare [Asakura 2009]
- physiological function (sterol glycosyltransferases (SGTs) catalyse transfer of glycon moiety to sterols and their related compounds to produce diverse glyco-conjugates or steryl glycosides with different biological and pharmacological activities. SGTs from Withania somnifera play a role in abiotic stresses); Withania somnifera [Singh 2016]
- physiological function (sterol glycosyltransferases (SGTs) catalyze the formation of a variety of glycosylated sterol derivatives and are involved in producing a plethora of bioactive natural products. Sterol glycosyltransferases as members of UGTs are involved in transferring a sugar from UDP-sugar to various SGs metabolites, including hormones and secondary metabolites); Saccharomyces cerevisiae [Chen 2018]
- physiological function (sterol glycosyltransferases (SGTs) catalyze the glycosylation of the free hydroxyl group at C-3 position of sterols to produce sterol glycosides. Solanum contain very high levels of glycosylated sterols, which in the case of tomato may account for more than 85% of the total sterol content. Tomato SGT isozymes show the ability to glycosylate different sterol species including cholesterol, brassicasterol, campesterol, stigmasterol, and beta-sitosterol, which is consistent with the occurrence in their primary structure of the putative steroid-binding domain found in steroid UDP-glucuronosyltransferases and the UDP-sugar binding domain characteristic for a superfamily of nucleoside diphosphosugar glycosyltransferases. The SlSGT isozyme are differentially regulated in response to biotic and abiotic stress conditions. Changes in the relative proportions of sterols alter membrane fluidity and permeability and hence regulate different membrane functions such as simple and carrier-mediated diffusion, active transport across the membrane, and the activity of membrane-associated proteins. Tomato SGT isozymes play overlapping but not completely redundant biological functions involved in mediating developmental and stress responses); Solanum lycopersicum [Ramirez-Estrada 2017]
- physiological function (sterol glycosyltransferases (SGTs) catalyze the glycosylation of the free hydroxyl group at C-3 position of sterols to produce sterol glycosides. Solanum contain very high levels of glycosylated sterols, which in the case of tomato may account for more than 85% of the total sterol content. Tomato SGT isozymes show the ability to glycosylate different sterol species including cholesterol, brassicasterol, campesterol, stigmasterol, and beta-sitosterol, which is consistent with the occurrence in their primary structure of the putative steroid-binding domain found in steroid UDP-glucuronosyltransferases and the UDP-sugar binding domain characteristic for a superfamily of nucleoside diphosphosugar glycosyltransferases. The SlSGT isozyme are differentially regulated in response to biotic and abiotic stress conditions. Tomato SGT isozymes play overlapping but not completely redundant biological functions involved in mediating developmental and stress responses. Changes in the relative proportions of sterols alter membrane fluidity and permeability and hence regulate different membrane functions such as simple and carrier-mediated diffusion, active transport across the membrane, and the activity of membrane-associated proteins); Solanum lycopersicum [Ramirez-Estrada 2017]
- physiological function (steryl glucoside may be specific only for cellulose biosynthesis in cotton fibers because mature fibers contain more than 95% of cellulose); Gossypium hirsutum [Li 2014]
- physiological function (steryl glucoside may be specific only for cellulose biosynthesis in cotton fibers because mature fibers contain more than 95% of cellulose. Isozyme GhSGT2 mainly participates in catalyzing glucosylation of membrane sterols); Gossypium hirsutum [Li 2014]
- physiological function (the enzyme is a cholesteryl glucoside synthetase, whose activity in lipid rafts might act as a potential factor in the thermal sensing reaction. It is involved in induction of heat shock protein factors Hsp70 and HSF-1 under heat stress); Homo sapiens [Akiyama 2011]
- physiological function (the membrane-bound enzyme, UDP-glucose:sterol glucosyltransferase, controls the steryl glycoside synthesis); Saccharomyces cerevisiae [Chaturvedi 2012]

Expression:
- transcriptional profiling of SlSGT gene expression in response to stress, overview; Solanum lycopersicum [Ramirez-Estrada 2017]
- transcriptional profiling of SlSGT gene expression in response to stress, overview. SlSGT1 expression remains almost unaltered under the tested stress conditions; Solanum lycopersicum [Ramirez-Estrada 2017]
- transcriptional profiling of SlSGT gene expression in response to stress, overview. SlSGT3 expression remains almost unaltered under the tested stress conditions; Solanum lycopersicum [Ramirez-Estrada 2017]
- up-regulated (SlSGT2 expression increases markedly in response to osmotic, salt, and cold stress, as well as upon treatment with abscisic acid and methyl jasmonate); Solanum lycopersicum [Ramirez-Estrada 2017]
- up-regulated (SlSGT4 expression increases markedly in response to osmotic, salt, and cold stress, as well as upon treatment with abscisic acid and methyl jasmonate); Solanum lycopersicum [Ramirez-Estrada 2017]

Localisation:
- SGT isozymes from Solanum lycopersicum are located in cytosol and/or plasma membrane, overview; Solanum lycopersicum [Ramirez-Estrada 2017]
- UGT80B1:GFP is localized in the hechtian strands, connecting the retracting protoplast from the cell wall. Wild-type exhibits clear cell periphery localization of SCM:GFP in one of the two cell files, differentiating developing H cells from N cells. In ugt80B1 mutants, a decrease in cell peripheral localization of SCM:GFP can be seen, and signal is detected in both H and N cell files indicating a loss in cell-type specific accumulation of SCRAMBLED (SCM). An increase in cytoplasmic punctae labeled with SCM:GFP is visible in both cell files in ugt80B1; Arabidopsis thaliana [Pook 2017]
- the major difference between the two genes in the plant is the presence of the transmembrane domain in isozyme GhSGT2; Gossypium hirsutum [Li 2014]
- cytoplasm; Asparagus setaceus, Gossypium hirsutum [Paczkowski 1990, Li 2014]
- cytoplasm (50% of the activity); Physarum polycephalum [Wojciechowski 1977]
- cytosol; Solanum lycopersicum [Ramirez-Estrada 2017]
- etioplast; Pisum sativum [Fang 1976]
- Golgi apparatus; Pisum sativum [Fang 1976]
- Golgi apparatus (denser class of Golgi apparatus); Pisum sativum [Staver 1978]
- hechtian strand; Arabidopsis thaliana [Pook 2017]
- membrane; Avena sativa, Physarum polycephalum, Arabidopsis thaliana [Kalinowska 1987, Murakami-Murofushi 1989, Wojciechowski 1979, DeBolt 2009]
- membrane (associated); Saccharomyces cerevisiae [Chen 2018]
- membrane (at lipid rafts); Homo sapiens [Akiyama 2011]
- membrane (bound); Saccharomyces cerevisiae [Chaturvedi 2012]
- membrane (during micropexophagy, the glucosyltransferase is associated with the micropexophagic apparatus. GRAM domain is essential for proper protein association with its target membrane); Komagataella pastoris [Oku 2003]
- membrane (membrane bound 50% of the activity); Physarum polycephalum [Wojciechowski 1977]
- membrane (membrane fraction); Avena sativa, Asparagus setaceus, Gossypium hirsutum [Kalinowska 1986b, Paczkowski 1990, Forsee 1974]
- membrane (membrane-bound); Solanum melongena [Potocka 2008]
- membrane (organelles membrane); Sinapis alba [Kalinowska 1986a, Wojciechowski 1979]
- membrane (sonicated homogenate); Pseudohyphozyma bogoriensis [Esders 1972]
- micropexophagic apparatus (during micropexophagy, the glucosyltransferase is associated with the micropexophagic apparatus. GRAM domain is essential for proper protein association with its target membrane); Komagataella pastoris [Oku 2003]
- microsome; Zea mays, Digitalis purpurea, Avena sativa [Ullmann 1987, Yoshikawa 1979, Ury 1989, Ullmann 1984, Ullmann 1993, Warnecke 1994]
- mitochondrion; Pisum sativum [Fang 1976]
- plasma membrane; Solanum lycopersicum, Arabidopsis thaliana [Ramirez-Estrada 2017, Pook 2017]
- plasma membrane (the major difference between the two genes in the plant is the presence of the transmembrane domain in isozyme GhSGT2); Gossypium hirsutum [Li 2014]
- protoplast; Gossypium hirsutum [Li 2014]
- soluble; Gossypium hirsutum [Li 2014]
- vesicular fraction (plasma membrane and endoplasmic reticulum vesicles); Zea mays [Quantin-Martenot 1983]
- vesicular fraction (plasma membrane vesicles); Zea mays [Bouvier-Nave 1984]

Source tissue:
- the SlSGT isozyme encoding genes have specialized but still largely overlapping expression patterns in different organs of tomato plants and throughout the different stages of fruit development and ripening; Solanum lycopersicum [Ramirez-Estrada 2017]
- the SlSGT isozyme encoding genes have specialized but still largely overlapping expression patterns in different organs of tomato plants and throughout the different stages of fruit development and ripening. SlSGT1 is the most intensely expressed in root, leaf, and flower tissues, being roots and leaves the tissues where the highest levels of SlSGT1 mRNA are detected. SlSGT1 is again the most actively expressed SlSGT gene in both developing (small green and mature green stages) and mature red fruits; Solanum lycopersicum [Ramirez-Estrada 2017]
- the SlSGT isozyme encoding genes have specialized but still largely overlapping expression patterns in different organs of tomato plants and throughout the different stages of fruit development and ripening. SlSGT4 transcripts are barely detectable in all samples analyzed.; Solanum lycopersicum [Ramirez-Estrada 2017]
- cell culture; Homo sapiens [Akiyama 2011]
- cell culture (crude extracts from culture); Pseudohyphozyma bogoriensis [Esders 1972]
- cell culture (leaf cell culture); Digitalis purpurea [Yoshikawa 1979]
- cell culture (mycoplasma strain M3C IV); Physarum polycephalum [Wojciechowski 1977, Wojciechowski 1979]
- cell culture (strain F and J activity only in diploid cells); Physarum polycephalum [Murakami-Murofushi 1989]
- coleoptile; Zea mays [Ullmann 1987, Ury 1989, Bouvier-Nave 1984]
- coleoptile (etiolated); Zea mays [Quantin-Martenot 1983, Ullmann 1984, Ullmann 1993]
- conidium; Colletotrichum gloeosporioides [Kim 2002]
- cotton fiber; Gossypium hirsutum [Forsee 1974]
- cotyledon; Arabidopsis thaliana, Gossypium hirsutum [DeBolt 2009, Li 2014]
- embryo; Arabidopsis thaliana [DeBolt 2009]
- epidermal cell; Arabidopsis thaliana [Pook 2017]
- flower; Solanum lycopersicum [Ramirez-Estrada 2017]
- flower (cDNA library); Arabidopsis thaliana [Warnecke 1997]
- fruit; Solanum lycopersicum [Ramirez-Estrada 2017]
- fruit (expression of SlSGT3 is clearly different from other isozymes since its mRNA levels are low in developing fruits (small green and mature green stages) but increase sharply when fruits start to ripe and remain at similar high levels until the red mature stage); Solanum lycopersicum [Ramirez-Estrada 2017]
- fruit (in small green, mature green, and mature red fruits. SlSGT1 mRNA levels decrease when fruits start to ripe (breaker and orange stages) but increase again in red ripe fruits); Solanum lycopersicum [Ramirez-Estrada 2017]
- fruit (in small green, mature green, and mature red fruits. SlSGT2 mRNA levels decrease when fruits start to ripe (breaker and orange stages) but increase again in red ripe fruits); Solanum lycopersicum [Ramirez-Estrada 2017]
- hairy root; Arabidopsis thaliana [Pook 2017]
- leaf; Avena sativa, Withania somnifera, Solanum melongena, Arabidopsis thaliana, Solanum lycopersicum [Kalinowska 1986b, Kalinowska 1987, Madina 2007, Potocka 2008, DeBolt 2009, Saema 2016, Ramirez-Estrada 2017]
- leaf (cDNA library); Arabidopsis thaliana [Warnecke 1997]
- leaf (crude extracts have 2-5 times lower activity than cell cultures); Digitalis purpurea [Yoshikawa 1979]
- leaf (from 4 weeks old plants, young and mature, 2.21fold higher enzyme level than in the stem, SGTL1 transcript accumulates at a higher level in mature leaves (2.41fold) than in the young leaves and seedlings); Withania somnifera [Sharma 2007]
- root; Avena sativa, Solanum lycopersicum, Withania somnifera, Arabidopsis thaliana [Kalinowska 1987, Ramirez-Estrada 2017, Singh 2016, Pook 2017]
- root (cDNA library); Arabidopsis thaliana [Warnecke 1997]
- root (from 4 weeks old plants, 3.13fold higher expression of the enzyme than in the stem); Withania somnifera [Sharma 2007]
- seed; Gossypium hirsutum, Arabidopsis thaliana [Forsee 1974, DeBolt 2009, Stucky 2015, Pook 2017]
- seedling; Sinapis alba, Arabidopsis thaliana, Solanum lycopersicum [Kalinowska 1986a, Wojciechowski 1979, DeBolt 2009, Ramirez-Estrada 2017]
- seedling (etiolated); Pisum sativum [Fang 1976, Staver 1978]
- seedling (lower expression of the enzyme than in mature leaves); Withania somnifera [Sharma 2007]
- shoot; Asparagus setaceus [Paczkowski 1990]
- shoot (cDNA library); Arabidopsis thaliana [Warnecke 1997]
- shoot (cloned from); Avena sativa [Warnecke 1997]
- shoot (etiolated); Avena sativa [Warnecke 1994]
- stem (from 4 weeks old plants, expressend in significantly lower level than in leaves and roots); Withania somnifera [Sharma 2007]
- tuber (disc); Solanum tuberosum [Bergenstraahle 1993]

Variants:
- WsGTL1 transgenic plants overexpressing the enzyme display a number of alterations at phenotypic and metabolic level in comparison to wild-type plants which include: (1) early and enhanced growth with leaf expansion and increase in number of stomata, (2) increased production of glycowithanolide (majorly withanoside V) and campesterol, stigmasterol and sitosterol in glycosylated forms with reduced accumulation of withanolides (withaferin A, withanolide A and withanone), (3) tolerance towards biotic stress, improved survival capacity under abiotic stress (cold stress), (4) enhanced recovery capacity after cold stress, as indicated by better photosynthesis performance, chlorophyll, anthocyanin content and better quenching regulation of PSI and PSII, phenotype overview; Withania somnifera [Saema 2016]
- a T-DNA insertion mutant of UGT713B1/At5g24750 shows a phenotype that seems to be indistinguishable from Col-0 wild-type. A homozygous mutant for ugt713B1, mutation in the in the 5' UTR, seems to express mRNA in semi-quantitative RT-PCR experiments. Construction of an ugt80A2,713B1 double mutant which has a similar sterol profile to the ugt80A2 single mutant showing reduced steryl glucoside content; Arabidopsis thaliana [Stucky 2015]
- analysis of the function of SGTs by virus-induced gene silencing (VIGS) of SGTL1, SGTL2 and SGTL4 in Withania somnifer. Phenotype, overview; Withania somnifera [Singh 2016]
- analysis of the function of SGTs by virus-induced gene silencing (VIGS) of SGTL1, SGTL2 and SGTL4 in Withania somnifera. Phenotype, overview; Withania somnifera [Singh 2016]
- construction of ugt80A2,713B1 and ugt80A2,B1 double mutants which have similar sterol profiles to the ugt80A2 and ugt80B1 single mutants, respectively, showing reduced steryl glucoside content; Arabidopsis thaliana [Stucky 2015]
- generation of a ugt80A2;B1 double mutant that is more resistant ot infection by Bortrytis cinerea than the wild-type and shows increased levels of jasmonic acid (JA) and upregulation of two marker genes (PDF1.2 and PR4) of the ERF branch of the JA signaling pathway. The mutant also accumulates higher levels of camalexin, the major Arabidopsis thaliana phytoalexin, than wild-type plants. Camalexin accumulation correlates with enhanced transcript levels of several cytochrome P450 camalexin biosynthetic genes, as well as of their transcriptional regulators WRKY33, ANAC042, and MYB51, suggesting that the Botrytis-induced accumulation of camalexin is coordinately regulated at the transcriptional level, Mutant phenotype, overview; Arabidopsis thaliana [Castillo 2019]
- generation of a ugt80A2;B1 double mutant that is more resistant to infection by Bortrytis cinerea than the wild-type and shows increased levels of jasmonic acid (JA) and upregulation of two marker genes (PDF1.2 and PR4) of the ERF branch of the JA signaling pathway. The mutant also accumulates higher levels of camalexin, the major Arabidopsis thaliana phytoalexin, than wild-type plants. Camalexin accumulation correlates with enhanced transcript levels of several cytochrome P450 camalexin biosynthetic genes, as well as of their transcriptional regulators WRKY33, ANAC042, and MYB51, suggesting that the Botrytis-induced accumulation of camalexin is coordinately regulated at the transcriptional level. Mutant phenotype, overview; Arabidopsis thaliana [Castillo 2019]
- generation of ugt80B1 mutants. Sterol glucosides patterns of wild-type and mutant roots, overview. The ugt80B1 mutant shows a significant reduction in stigmasteryl glucosides only. Root hair patterning and GL2 expression are aberrant in ugt80B1 mutants. Expression of upstream cell fate regulators, SCM and WER, is altered in ugt80B1 mutants. Phenotype, overview. The ugt80B1 mutant phenotype is complemented with pro35S:UGT80B1:GFP or with proUGT80B1:UGT80B1:GFP as observed by rescue of the transparent testa phenotype; Arabidopsis thaliana [Pook 2017]
- homozygous mutants for ugt80B1, mutation at the exon-intron boundary following the second exon, is a mRNA knockdown allel. Construction of ugt80A2,B1 double mutant which has a similar sterol profiles to the ugt80A2 and ugt80B1 single mutants, respectively, showing reduced steryl glucoside content; Arabidopsis thaliana [Stucky 2015]
- mutation of isoform UGT80B1 principally alters embryonic development and seed suberin accumulation and cutin formation in the seed coat, leading to abnormal permeability and tetrazolium salt uptake, mutations in UGT80A2 and USG80B1 genes result in reduced seed size, transparent testa, and salt uptake phenotypes; Arabidopsis thaliana [DeBolt 2009]
- null mutant by deletion of ugt52 gene with no enzyme activity; Saccharomyces cerevisiae [Warnecke 1999]
- S801A/L802A/V804A/K812A/E816K/S849A/N892D (site-directed mutagenesis, the changed unique interaction network in mutant M7_1 with an 1800fold activity improvement toward an unnatural substrate protopanaxadiol (PPD), might influence its substrate preference); Saccharomyces cerevisiae [Chen 2018]
- Y642P (amino acid substitution within the GRAM domain abolished this association as well as micropexophagy); Komagataella pastoris [Oku 2003]

Subunits:
- x * 54200, about, sequence calculation; Ogataea angusta [Malik 2013]
- x * 55900, about, sequence calculation; Kluyveromyces lactis [Malik 2013]
- x * 61800, about, sequence calculation; Debaryomyces hansenii [Malik 2013]
- x * 95000, recombinant GFP-tagged enzyme, SDS-PAGE; Arabidopsis thaliana [Pook 2017]
- homodimer (UGT51 forms a dimer in solution. The dimeric structure of UGT51 has two subunits packed against each other in a parallel fashion and adopts a butterfly shape. The full length of UGT51 contain 1198 amino acids, which can be divided into several domains: pleckstrin homology (PH) domain, GRAM domain and catalytic domain. The PH domain responsible interact with membrane lipids, the GRAM domain is essential for proper protein association with its target membrane, while the catalytic domain is essentiell for synthesis steroid glycosides. Each subunit displays the typical GT-B fold of GTs, comprising two distinct N- and C-terminal Rossman-fold domains having a similar topology and connected by a linker peptide and a long C-terminal helix. The N-terminal domain, a seven-stranded parallel beta-sheet flanked by nine alpha-helices, and the C-terminal domain, a six-stranded beta-sheet surrounded by five alpha-helices, are assumed to bind the aglycone and the nucleotide-sugar donor, respectively. The C-terminal helices alpha7 (residues 1129-1144) and alpha8 (residues 1147-1171) cross and interact with each Rossman-fold domain); Saccharomyces cerevisiae [Chen 2018]

Molecular weight:
- 114000 Da (cloned, calculated molecular mass); Dictyostelium discoideum [Warnecke 1999]
- 136000 Da (cloned, calculated molecular mass); Komagataella pastoris, Saccharomyces cerevisiae [Warnecke 1999]
- 140000 Da (by gel filtration); Sinapis alba [Wojciechowski 1979]
- 171000 Da (cloned, calculated molecular mass); Candida albicans [Warnecke 1999]
- 37000 Da (SDS-PAGE); Withania somnifera [Madina 2007]
- 54200 Da (x * 54200, about, sequence calculation); Ogataea angusta [Malik 2013]
- 55900 Da (x * 55900, about, sequence calculation); Kluyveromyces lactis [Malik 2013]
- 56000 Da (purification by Q-Sepharose fast flow column, Hitrap blue column and SDS-PAGE); Avena sativa [Warnecke 1994]
- 61800 Da (x * 61800, about, sequence calculation); Debaryomyces hansenii [Malik 2013]
- 66000 Da (cloned, N-terminal peptide of 133 amino acid could be cleaved resulting in a molecular weight of 52000 in agreement with 56000 of the purified enzyme); Avena sativa [Warnecke 1997]
- 69000 Da (cloned, calculated molecular mass); Arabidopsis thaliana [Warnecke 1997]
- 70000 Da (gel filtration); Physarum polycephalum [Wojciechowski 1977]
- 72000 Da (gel filtration); Physarum polycephalum [Murakami-Murofushi 1989]
- 78000 Da (SDS-PAGE); Withania somnifera [Sharma 2007]

References:
[Kalinowska 1986a] Kalinowska, M.; Wojciechowski, Z.A. Modulation of activities of steryl glucoside hydrolase and UDPG:sterol glucosyltransferase from Sinapis alba by detergents and lipids (1986), Phytochemistry, 25, 45-49.
[Kalinowska 1986b] Kalinowska, M.; Wojciechowski, Z.A. Enzymatic synthesis of nuatigenin 3-beta-D-glucoside in oat (Avena sativa) leaves (1986), Phytochemistry, 25, 2525-2529.
[Kalinowska 1987] Kalinowska, M.; Wojciechowski, Z.A. Subcellular localization of UDPG:nuatigenin glucosyltransferase in oat leaves (1987), Phytochemistry, 26, 353-357.
[Wojciechowski 1977] Wojciechowski, J.; Zimowski, J.; Tyski, S. Enzymatic synthesis of steryl 3-beta-D-monoglucosides in the slime mold Physarum polycephalum (1977), Phytochemistry, 16, 911-914.
[Murakami-Murofushi 1989] Murakami-Murofushi, K.; Ohta, J. Expression of UDP-glucose: poriferasterol glucosyltransferase in the process of differentiation of a true slime mold, Physarum polycephalum (1989), Biochim. Biophys. Acta, 992, 412-415.
[Ullmann 1987] Ullmann, P.; Bouvier-Nave, P.; Benveniste, P. Regulation by phospholipids and kinetic studies of plant membrane-bound UDP-glucose sterol beta-D-glucosyl transferase (1987), Plant Physiol., 85, 51-55.
[Esders 1972] Esders, T.W.; Light, R.J. Occurrence of a uridine diphosphate glucose: sterol glucosyltransferase in Candida bogoriensis (1972), J. Biol. Chem., 247, 7494-7497.
[Yoshikawa 1979] Yoshikawa, T.; Furuya, T. Purification and properties of sterol:UDPG glucosyltransferase in cell culture of Digitalis purpurea (1979), Phytochemistry, 18, 239-241.
[Wojciechowski 1979] Wojciechowski, Z.A.; Zimowski, J.; Zimowski, J.G.; Lyznik, A. Specificity of sterol-glucosylating enzymes from Sinapis alba and Physarum polycephalum (1979), Biochim. Biophys. Acta, 570, 363-370.
[Ury 1989] Ury, A.; Benveniste, P.; Bouvier-Nave, P. Phospholipid dependence of plant UDP-glucose sterol beta-D-glucosyl transferase (1989), Plant Physiol., 91, 567-573.
[Paczkowski 1990] Paczkowski, C.; Zimowski, J.; Krawczyk, D.; Wojciechowski, Z.A. Steroid-specific glucosyltransferase in Asparagus plumosus shoots (1990), Phytochemistry, 29, 63-70.
[Fang 1976] Fang, T.Y.; Baisted, D.J. UDPG:sterol glucosyltransferase in etiolated pea seedlings (1976), Phytochemistry, 15, 273-278.
[Staver 1978] Staver, M.J.; Glick, K.; Baisted, D.J. Uridine diphosphate glucose-sterol glucosyltransferase and nucleoside diphosphatase activities in etiolated pea seedlings (1978), Biochem. J., 169, 297-303.
[Forsee 1974] Forsee, W.T.; Laine, R.A.; Elbein, A.D. Solubilization of a particulate UDP-Glucose:sterol beta-glucosyltransferase in developing cotton fibers and seeds and characterization of steryl 6-acyl-D-glucosides (1974), Arch. Biochem. Biophys., 161, 248-259.
[Bouvier-Nave 1984] Bouvier-Nave, P.; Ullmann, P.; Rimmele, D.; Benveniste, P. Phospholipid-dependence of plant UDP-glucose-sterol-beta-D-glucosyltransferase. I. Detergent-mediated delipidatio by selective solubilization (1984), Plant Sci. Lett., 36, 19-27.
[Quantin-Martenot 1983] Quantin-Martenot, E.; Benveniste, P.; Hartmann, M.A.; Bouvier-Nave, P. Activation of etiolated maize coleoptiles plasma membrane-bound uridine-diphosphate-glucose-sterol-beta-D-glucosyltransferase by triton X-100, hydroxyl ions and phospholipase A2 (1983), Plant Sci. Lett., 29, 305-314.
[Ullmann 1984] Ullmann, P.; Rimmele, D.; Benveniste, P.; Bouvier-Nave, P. Phospholipid-dependence of plant UDP-glucose-sterol-beta-D-glucosyltransferase. II. Acetone-mediated delipidation and kinetic studies (1984), Plant Sci. Lett., 36, 29-36.
[Ullmann 1993] Ullmann, P.; Ury, A.; Rimmele, D.; Benveniste, P.; Bouvier-Nave, P. UDP-glucose sterol beta-D-glucosyltransferase, a plasma membrane-bound enzyme of plants: Enzymic properties and lipid dependence (1993), Biochimie, 75, 713-723.
[Warnecke 1994] Warnecke, D.C.; Heinz, E. Purification of a membrane-bound UDP-glucose:sterol beta-D-glucosyltransferase based on its solubility in diethyl ether (1994), Plant Physiol., 105, 1067-1073.
[Warnecke 1997] Warnecke, D.C.; Baltrusch, M.; Buck, F.; Wolter, F.P.; Heinz, E. UDP-glucose:sterol glucosyltransferase: cloning and functional expression in Escherichia coli (1997), Plant Mol. Biol., 35, 597-603.
[Warnecke 1999] Warnecke, D.; Erdmann, R.; Fahl, A.; Hube, B.; Muller, F.; Zank, T.; Zahringer, U.; Heinz, E. Cloning and functional expression of UGT genes encoding sterol glucosyltransferases from Saccharomyces cerevisiae, Candida albicans, Pichia pastoris, and Dictyostelium discoideum (1999), J. Biol. Chem., 274, 13048-13059.
[Bergenstraahle 1993] Bergenstraahle, A.; Tillberg, E.; Jonsson, L. Effects of ethephon and norbornadiene on sterol and glycoalkaloid biosynthesis in potato tuber disks (1993), Physiol. Plant., 89, 301-308.
[Oku 2003] Oku, M.; Warnecke, D.; Noda, T.; Muller, F.; Heinz, E.; Mukaiyama, H.; Kato, N.; Sakai, Y. Peroxisome degradation requires catalytically active sterol glucosyltransferase with a GRAM domain (2003), EMBO J., 22, 3231-3241.
[Kim 2002] Kim, Y.K.; Wang, Y.; Liu, Z.M.; Kolattukudy, P.E. Identification of a hard surface contact-induced gene in Colletotrichum gloeosporioides conidia as a sterol glycosyl transferase, a novel fungal virulence factor (2002), Plant J., 30, 177-187.
[Sharma 2007] Sharma, L.K.; Madina, B.R.; Chaturvedi, P.; Sangwan, R.S.; Tuli, R. Molecular cloning and characterization of one member of 3beta-hydroxy sterol glucosyltransferase gene family in Withania somnifera (2007), Arch. Biochem. Biophys., 460, 48-55.
[Madina 2007] Madina, B.R.; Sharma, L.K.; Chaturvedi, P.; Sangwan, R.S.; Tuli, R. Purification and physico-kinetic characterization of 3beta-hydroxy specific sterol glucosyltransferase from Withania somnifera (L) and its stress response (2007), Biochim. Biophys. Acta, 1774, 392-402.
[Potocka 2008] Potocka, A.; Zimowski, J. Metabolism of conjugated sterols in eggplant. Part 1. UDP-glucose:sterol glucosyltransferase (2008), Acta Biochim. Pol., 55, 127-134.
[Asakura 2009] Asakura, M.; Ninomiya, S.; Sugimoto, M.; Oku, M.; Yamashita, S.; Okuno, T.; Sakai, Y.; Takano, Y. Atg26-mediated pexophagy is required for host invasion by the plant pathogenic fungus colletotrichum orbiculare (2009), Plant Cell, 21, 1291-1304.
[DeBolt 2009] DeBolt, S.; Scheible, W.R.; Schrick, K.; Auer, M.; Beisson, F.; Bischoff, V.; Bouvier-Nave, P.; Carroll, A.; Hematy, K.; Li, Y.; Milne, J.; Nair, M.; Schaller, H.; Zemla, M.; Somerville, C. Mutations in UDP-glucose:sterol glucosyltransferase in Arabidopsis cause transparent testa phenotype and suberization defect in seeds (2009), Plant Physiol., 151, 78-87.
[Akiyama 2011] Akiyama, H.; Hamada, T.; Nagatsuka, Y.; Kobayashi, S.; Hirabayashi, Y.; Murakami-Murofushi, K. A possible mechanism of cholesteryl glucoside formation involved in heat shock response in the animal cell membrane (2011), Cytologia, 76, 19-25.
[Chaturvedi 2012] Chaturvedi, P.; Mishra, M.; Akhtar, N.; Gupta, P.; Mishra, P.; Tuli, R. Sterol glycosyltransferases-identification of members of gene family and their role in stress in Withania somnifera (2012), Mol. Biol. Rep., 39, 9755-9764.
[Stucky 2015] Stucky, D.F.; Arpin, J.C.; Schrick, K. Functional diversification of two UGT80 enzymes required for steryl glucoside synthesis in Arabidopsis (2015), J. Exp. Bot., 66, 189-201.
[Malik 2013] Malik, V.; Zhang, M.; Dover, L.G.; Northen, J.S.; Flinn, A.; Perry, J.J.; Black, G.W. Sterol 3beta-glucosyltransferase biocatalysts with a range of selectivities, including selectivity for testosterone (2013), Mol. Biosyst., 9, 2816-2822.
[Saema 2016] Saema, S.; Rahman, L.U.; Singh, R.; Niranjan, A.; Ahmad, I.Z.; Misra, P. Ectopic overexpression of WsSGTL1, a sterol glucosyltransferase gene in Withania somnifera, promotes growth, enhances glycowithanolide and provides tolerance to abiotic and biotic stresses (2016), Plant Cell Rep., 35, 195-211.
[Li 2014] Li, X.; Xia, T.; Huang, J.; Guo, K.; Liu, X.; Chen, T.; Xu, W.; Wang, X.; Feng, S.; Peng, L. Distinct biochemical activities and heat shock responses of two UDP-glucose sterol glucosyltransferases in cotton (2014), Plant Sci., 219-220, 1-8.
[Castillo 2019] Castillo, N.; Pastor, V.; Chavez, A.; Arro, M.; Boronat, A.; Flors, V.; Ferrer, A.; Altabella, T. Inactivation of UDP-glucose sterol glucosyltransferases enhances Arabidopsis resistance to Botrytis cinerea (2019), Front. Plant Sci., 10, 1162 .
[Ramirez-Estrada 2017] Ramirez-Estrada, K.; Castillo, N.; Lara, J.A.; Arro, M.; Boronat, A.; Ferrer, A.; Altabella, T. Tomato UDP-glucose sterol glycosyltransferases a family of developmental and stress regulated genes that encode cytosolic and membrane-associated forms of the enzyme (2017), Front. Plant Sci., 8, 984 .
[Chen 2018] Chen, L.; Zhang, Y.; Feng, Y. Structural dissection of sterol glycosyltransferase UGT51 from Saccharomyces cerevisiae for substrate specificity (2018), J. Struct. Biol., 204, 371-379 .
[Singh 2016] Singh, G.; Tiwari, M.; Singh, S.P.; Singh, S.; Trivedi, P.K.; Misra, P. Silencing of sterol glycosyltransferases modulates the withanolide biosynthesis and leads to compromised basal immunity of Withania somnifera (2016), Sci. Rep., 6, 25562 .
[Pook 2017] Pook, V.G.; Nair, M.; Ryu, K.; Arpin, J.C.; Schiefelbein, J.; Schrick, K.; DeBolt, S. Positioning of the SCRAMBLED receptor requires UDP-Glc sterol glucosyltransferase 80B1 in Arabidopsis roots (2017), Sci. Rep., 7, 5714 .